Set: KEGG_NUCLEOTIDE_EXCISION_REPAIR
Species: Arabidopsis thaliana
Database: PlantGSEA
Description: Nucleotide excision repair
Collection: other

Genes (51):
- POLD2 (DNA polymerase delta small subunit)
- AT4G30820 (cyclin-dependent kinase-activating kinase assembly factor-related / CDK-activating kinase assembly factor-like protein)
- CUL4 (cullin4)
- LIG1 (DNA ligase 1)
- AT1G19750 (Transducin/WD40 repeat-like superfamily protein)
- AT1G18340 (basal transcription factor complex subunit-like protein)
- XPB2 (homolog of Xeroderma pigmentosum complementation group B 2)
- RFC2 (replication factor C 2)
- RAD23A (Rad23 UV excision repair protein family)
- RAD23D (Rad23 UV excision repair protein family)
- PCNA2 (proliferating cell nuclear antigen 2)
- ATCSA-1 (Transducin/WD40 repeat-like superfamily protein)
- ERCC1 (nucleotide repair protein)
- RAD23B (Rad23 UV excision repair protein family)
- CDKD1;3 (cyclin-dependent kinase D1;3)
- CHR8 (chromatin remodeling 8)
- AT1G55750 (BSD domain (BTF2-like transcription factors, Synapse-associated proteins and DOS2-like proteins))
- DDB2 (damaged DNA binding 2)
- UVH6 (RAD3-like DNA-binding helicase protein)
- AT4G17020 (transcription factor-like protein)
- TIL1 (DNA polymerase epsilon catalytic subunit)
- AT1G12400 (Nucleotide excision repair, TFIIH, subunit TTDA)
- RAD23C (Rad23 UV excision repair protein family)
- AT5G63960 (DNA polymerase delta subunit 1)
- CYCH;1 (cyclin H;1)
- PCNA1 (proliferating cellular nuclear antigen 1)
- AT1G49250 (ATP-dependent DNA ligase)
- RPA1A (replication protein A 1A)
- EMB2775 (ATPase family associated with various cellular activities (AAA))
- AT3G42830 (RING/U-box superfamily protein)
- TIL2 (DNA polymerase epsilon catalytic subunit)
- POLD3 (DNA-directed DNA polymerase)
- GTF2H2 (general transcription factor II H2)
- RBX1 (RING-box 1)
- RPA32B (Replication protein A, subunit RPA32)
- AT4G19130 (Replication factor-A protein 1-like protein)
- CAK4 (CDK-activating kinase 4)
- AT1G10590 (Nucleic acid-binding, OB-fold-like protein)
- AT3G61420 (BSD domain (BTF2-like transcription factors, Synapse-associated proteins and DOS2-like proteins))
- RFC1 (replication factor C1)
- RPA2 (replicon protein A2)
- RFC3 (replication factor C subunit 3)
- NF-YC10 (nuclear factor Y, subunit C10)
- UVH3 (5'-3' exonuclease family protein)
- DPB2 (DNA polymerase epsilon subunit B2)
- RAD4 (DNA repair protein Rad4 family)
- EMB1968 (ATPase family associated with various cellular activities (AAA))
- POLD4 (polymerase delta 4)
- DDB1A (damaged DNA binding protein 1A)
- UVH1 (Restriction endonuclease, type II-like superfamily protein)
- CDKD1;1 (cyclin-dependent kinase D1;1)
